Metabolic Reprogramming of Immune Cells at the Maternal-Fetal Interface and the Development of Techniques for Immunometabolism
Metabolic Reprogramming of Immune Cells at the Maternal-Fetal Interface and the Development of Techniques for Immunometabolism. Yiqiu Wei, et al. Front Immunol. 2021;12:717014. PMC8458575, F2

The mTOR-centered Metabolic Regulatory Signaling Pathway. mTOR is a crucial eukaryotic cell regulator, which affects the expression of cytokines in cells, participates in immunosuppression, and regulates cell growth. mTOR contains two complexes. mTORC1 promotes cell growth by promoting glucose metabolism. It can enhance the translation of the transcription factor HIF-1α, thereby promoting glucose metabolism. It can also activate the transcription factor SREBP to promote lipid synthesis and meet the formation of membranes during cell growth. mTORC1 also promotes the synthesis of nucleotides required for DNA replication and ribosome synthesis during cell growth and proliferation. mTORC1 promotes the expression of ATF4, further increases the expression of MTHFD2, and provides carbon units for purine synthesis. Phosphorylation of S6K1 can activate the CAD enzyme and promote pyrimidine synthesis. mTORC1 is mainly regulated by upstream AMPK. AMPKa is activated by phosphorylation by LKB1, TAK1, or CaMKKb kinase. LKB1 promotes the enhancement of AMPK phosphorylation under a high AMP/ATP ratio. Activated AMPK can cause AMPK-dependent phosphorylation of Ser 1387 of TSC2 and reduce mTORC1 activation. AMPK can also directly phosphorylate Raptor to reduce the activity of mTORC1. The TSC1–TSC2 complex also integrates the PI3K–Akt pathway, which regulates the activity of mTORC1 through the AKT-dependent phosphorylation of Thr1462. In addition, amino acids can activate mTORC1 through the RAG family of small GTPases. The most important role of mTORC2 may be the phosphorylation and activation of Akt. Akt is a key effector of insulin/PI3K signaling. Once activated, Akt promotes cell survival, proliferation and growth through phosphorylation and inhibition of several key substrates, including FoxO1/3a transcription factor and TSC2. Finally, mTORC2 also phosphorylates and activates SGK1 and PKC, and regulates ion transport and cell migration. PI3K can directly activate mTORC2 through phosphorylation. mTOR, mammalian target of rapamycin; HIF-1α, hypoxia-inducible factor-1α; SREBP, Sterol regulatory element binding proteins; ATF4, activating transcription factor 4; MTHFD2, methylenetetrahydrofolate dehydrogenase 2; S6K1, ribosomal protein S6 kinase 1, CAD, carbamoyl-phosphate synthetase 2, aspartate transcarbamoylase, dihydroorotase; AMPK, adenosine 5’-monophosphate-activated protein kinase; LKB1, liver kinase B1; TAK1, transforming growth factor beta-activated kinase 1; CaMKKb, Ca2+/calmodulin-dependent protein kinase kinase beta; TSC, tuberous sclerosis complex; PI3K, phosphoinositide 3-kinase; Akt, serine-threonine kinase; PDK1, phosphoinositide dependent kinase-1; RAG GTPases, ras-related guanosine 5´-triphosphate-binding protein; FoxO1/3a, forkhead box protein O1/3a; SGK1, serum/glucocorticoid-regulated kinase 1; PKC, protein kinase C; Thr1462, threonine 1462; Ser 1387, serine 1387.

Text mining of the figure suggests these Homo sapiens genes: ATF4, MTHFD2, CAD, TSC2, TSC1, PDK1
Text mining of the figure suggests these Mus musculus genes: Hif1a, Atf4, Mthfd2, Cad, Tsc2, Tsc1, Pdk1
